Pathway: N(7)-methylguanine-tRNA biosynthesis
Organism: Xenopus tropicalis (Western clawed frog) (Silurana tropicalis)

Class: tRNA modification

Member: tRNA (guanine-N(7)-)-methyltransferase A, gene mettl1-A, UniProt Q28H76, EC 2.1.1.33, 2.1.1.-
  guanosine(46) in tRNA + S-adenosyl-L-methionine = N(7)-methylguanosine(46) in tRNA + S-adenosyl-L-homocysteine [RHEA:42708]
  a guanosine in mRNA + S-adenosyl-L-methionine => an N(7)-methylguanosine in mRNA + S-adenosyl-L-homocysteine [RHEA:60508]
  a guanosine in miRNA + S-adenosyl-L-methionine => an N(7)-methylguanosine in miRNA + S-adenosyl-L-homocysteine [RHEA:60512]
  Location: Nucleus
  Evidence for the pathway: by sequence model
Member: tRNA (guanine-N(7)-)-methyltransferase B, gene mettl1-B, UniProt A9UMM1, EC 2.1.1.33, 2.1.1.-
  guanosine(46) in tRNA + S-adenosyl-L-methionine = N(7)-methylguanosine(46) in tRNA + S-adenosyl-L-homocysteine [RHEA:42708]
  a guanosine in mRNA + S-adenosyl-L-methionine => an N(7)-methylguanosine in mRNA + S-adenosyl-L-homocysteine [RHEA:60508]
  a guanosine in miRNA + S-adenosyl-L-methionine => an N(7)-methylguanosine in miRNA + S-adenosyl-L-homocysteine [RHEA:60512]
  Location: Nucleus
  Evidence for the pathway: by sequence model
Member: tRNA (guanine-N(7)-)-methyltransferase non-catalytic subunit wdr4, gene wdr4, UniProt Q5FVB6
  Location: Nucleus
  Function: Non-catalytic component of the METTL1-WDR4 methyltransferase complex required for the formation of N(7)-methylguanine in a subset of RNA species, such as tRNAs, mRNAs and microRNAs (miRNAs). In the METTL1-WDR4 methyltransferase complex, wdr4 acts as a scaffold for tRNA-binding. Required for the formation of N(7)-methylguanine at position 46 (m7G46) in a large subset of tRNAs that contain the 5'-RAGGU-3' motif within the variable loop. M7G46 interacts with C13-G22 in the D-loop to stabilize tRNA tertiary structure and protect tRNAs from decay. Also required for the formation of N(7)-methylguanine at internal sites in a subset of mRNAs. Also required for methylation of a specific subset of miRNAs.
  Evidence for the pathway: by sequence model
